A lipid-related gene of Mus musculus (LIPID MAPS Proteome Database).

Catalytic Activity: Octane + 2 reduced rubredoxin + O(2) + 2 H(+) = 1-octanol + 2 oxidized rubredoxin + H(2)O.
Cofactor: Name=heme; Xref=ChEBI:CHEBI:30413; Evidence= ;
Function: Cytochromes P450 are a group of heme-thiolate monooxygenases. In liver microsomes, this enzyme is involved in an NADPH-dependent electron transport pathway. It oxidizes a variety of structurally unrelated compounds, including steroids, fatty acids, and xenobiotics.
Induction: By peroxisome proliferator methylclofenapate; 1000-fold in liver, 10-fold in kidney.
Similarity: Belongs to the cytochrome P450 family.
Subcellular Location: Endoplasmic reticulum membrane; Peripheral membrane protein. Microsome membrane; Peripheral membrane protein.
Tissue Specificity: Very low level in liver, kidney and spleen.
GO function: arachidonic acid binding (IEA); arachidonic acid monooxygenase activity (IEA); heme binding (IEA); iron ion binding (IEA)
GO process: icosanoid biosynthetic process (IEA); kidney development (IEA); lauric acid metabolic process (IEA); linoleic acid metabolic process (IEA); response to drug (IEA); response to hormone (IEA)
GO component: endoplasmic reticulum (IEA); membrane (IEA); Falkane 1-monooxygenase activity (IEA); Farachidonic acid omega-hydroxylase activity (IEA)
Domains: Cytochrome P450; Cytochrome P450, conserved site; Cytochrome P450, E-class, group I

This is Cyp4a14, cytochrome P450, family 4, subfamily a, polypeptide 14 (Mus musculus).